Reaction: CoA + Mycoketides = CPD-18696 + H2O
Not balanced or not checked.

The same reaction in each source database:
- ModelSEED: H2O + CPD-18696 = CoA + Mycoketides

Names: mycoketide CoA thiolase

Source identifiers: ModelSEED rxn43137
MetaNetX MNXR184986
